MNXR130642: cruzipain

Reaction: 2-Aminobenzoyl-KLR (MNXM162274) + FAKQ-N-(2,4-dinitrophenyl)ethylenediamine (MNXM167730) = 2-Aminobenzoyl-KLRFAKQ-N-(2,4-dinitrophenyl)ethylenediamine (MNXM165757) + H2O (WATER)
Not balanced or not checked.
Compounds:
- 2-Aminobenzoyl-KLR (MNXM162274; sabiorkM:25697)
- FAKQ-N-(2,4-dinitrophenyl)ethylenediamine (MNXM167730; sabiorkM:26742)
- 2-Aminobenzoyl-KLRFAKQ-N-(2,4-dinitrophenyl)ethylenediamine (MNXM165757; sabiorkM:26743)
- H2O (WATER; mnx:WATER), H2O, charge 0, SMILES [H]O[H]
EC numbers: 3.4.22.51 (cruzipain)

The same reaction in each source database:
- SABIO-RK 11609: H2O + 2-Aminobenzoyl-KLRFAKQ-N-(2,4-dinitrophenyl)ethylenediamine = 2-Aminobenzoyl-KLR + FAKQ-N-(2,4-dinitrophenyl)ethylenediamine
